Organism: Deinococcus radiodurans (strain ATCC 13939 / DSM 20539 / JCM 16871 / CCUG 27074 / LMG 4051 / NBRC 15346 / NCIMB 9279 / VKM B-1422 / R1)

Sub-pathway: CO(2) and NH(3) from urea (urease route)
Step 1 of 1: Urease subunit gamma/beta, gene ureAB (DR_A0319), UniProt Q9RYJ3, EC 3.5.1.5
  urea + 2 H2O + H(+) = hydrogencarbonate + 2 NH4(+) [RHEA:20557]
  Location: Cytoplasm
  Evidence for the pathway: by sequence model
Step 1 of 1: Urease subunit alpha, gene ureC (DR_A0318), UniProt Q9RYJ4, EC 3.5.1.5
  urea + 2 H2O + H(+) = hydrogencarbonate + 2 NH4(+) [RHEA:20557]
  Cofactors: Ni cation
  Location: Cytoplasm
  Evidence for the pathway: by sequence model

Pathway: urea degradation (nitrogen metabolism) in Deinococcus radiodurans (strain ATCC 13939 / DSM 20539 / JCM 16871 / CCUG 27074 / LMG 4051 / NBRC 15346 / NCIMB 9279 / VKM B-1422 / R1).
